Equation: an N-acetyl-alpha-neuraminyl-(2->3)-beta-D-galactosyl derivative + UDP-N-acetyl-alpha-D-galactosamine = an N-acetyl-beta-D-galactosaminyl-(1->4)-[N-acetyl-alpha-neuraminyl-(2->3)]-beta-D-galactosyl derivative + UDP + H(+)
Participants:
- an N-acetyl-alpha-neuraminyl-(2->3)-beta-D-galactosyl derivative [α-N-acetylneuraminyl-(2→3)-β-D-galactoside(1−)]: CHEBI:140308; formula C17H27NO14R, charge -1; SMILES *O[C@@H]1O[C@H](CO)[C@H](O)[C@H](O[C@]2(C(=O)[O-])C[C@H](O)[C@@H](NC(C)=O)[C@H]([C@H](O)[C@H](O)CO)O2)[C@H]1O
- UDP-N-acetyl-alpha-D-galactosamine [UDP-N-acetyl-α-D-galactosamine(2−)]: CHEBI:67138; formula C17H25N3O17P2, charge -2; SMILES CC(=O)N[C@H]1[C@@H](OP(=O)([O-])OP(=O)([O-])OC[C@H]2O[C@@H](n3ccc(=O)[nH]c3=O)[C@H](O)[C@@H]2O)O[C@H](CO)[C@H](O)[C@@H]1O
- an N-acetyl-beta-D-galactosaminyl-(1->4)-[N-acetyl-alpha-neuraminyl-(2->3)]-beta-D-galactosyl derivative [N-acetyl-β-D-galactosaminyl-(1→4)-[N-acetyl-α-neuraminyl-(2→3)]-β-D-galactoside(1−)]: CHEBI:232045; formula C25H40N2O19R, charge -1; SMILES *O[C@@H]1O[C@H](CO)[C@H](O[C@@H]2O[C@H](CO)[C@H](O)[C@H](O)[C@H]2NC(C)=O)[C@H](O[C@]2(C(=O)[O-])C[C@H](O)[C@@H](NC(C)=O)[C@H]([C@H](O)[C@H](O)CO)O2)[C@H]1O
- UDP [UDP(3−)]: CHEBI:58223; formula C9H11N2O12P2, charge -3; SMILES O=c1ccn([C@@H]2O[C@H](COP(=O)([O-])OP(=O)([O-])[O-])[C@@H](O)[C@H]2O)c(=O)[nH]1
- H(+) [hydron]: CHEBI:15378; formula H, charge 1; SMILES [H+]
Reaction SMILES (left to right): *O[C@@H]1O[C@H](CO)[C@H](O)[C@H](O[C@]2(C(=O)[O-])C[C@H](O)[C@@H](NC(C)=O)[C@]([H])([C@H](O)[C@H](O)CO)O2)[C@H]1O.CC(=O)N[C@H]1[C@@H](OP(=O)([O-])OP(=O)([O-])OC[C@H]2O[C@@H](N3C=CC(=O)NC3=O)[C@H](O)[C@@H]2O)O[C@H](CO)[C@H](O)[C@@H]1O>>*O[C@@H]1O[C@H](CO)[C@H](O[C@@H]2O[C@H](CO)[C@H](O)[C@H](O)[C@H]2NC(C)=O)[C@H](O[C@]2(C(=O)[O-])C[C@H](O)[C@@H](NC(C)=O)[C@]([H])([C@H](O)[C@H](O)CO)O2)[C@H]1O.O=C1C=CN([C@@H]2O[C@H](COP(=O)([O-])OP(=O)([O-])[O-])[C@@H](O)[C@H]2O)C(=O)N1.[H+]
Status: approved, chemically balanced.
General form of 3 reaction(s):
- a 3-O-{alpha-Neu5Ac-(2->3)-beta-D-Gal-(1->3)-[alpha-Neu5Ac-(2->6)]-alpha-D-GalNAc}-L-seryl-[protein] + UDP-N-acetyl-alpha-D-galactosamine = a 3-O-{[alpha-Neu5Ac-(2->3)]-beta-D-GalNAc-(1->4)-beta-D-Gal-(1->3)-[alpha-Neu5Ac-(2->6)]-alpha-D-GalNAc}-L-seryl-[protein] + UDP + H(+) (RHEA:81955)
- a 3-O-{alpha-Neu5Ac-(2->3)-beta-D-Gal-(1->3)-[alpha-Neu5Ac-(2->6)]-alpha-D-GalNAc}-L-threonyl-[protein] + UDP-N-acetyl-alpha-D-galactosamine = a 3-O-{[alpha-Neu5Ac-(2->3)]-beta-D-GalNAc-(1->4)-beta-D-Gal-(1->3)-[alpha-Neu5Ac-(2->6)]-alpha-D-GalNAc}-L-threonyl-[protein] + UDP + H(+) (RHEA:81971)
- a neolactoside IV(3)-alpha-NeuAc-nLc4Cer + UDP-N-acetyl-alpha-D-galactosamine = a neolactoside IV(4)-GalNAc,IV(3)-alpha-NeuAc-nLc4Cer + UDP + H(+) (RHEA:82011)

Enzymes curated in Swiss-Prot (2 proteins, 2 organisms):
- Homo sapiens (Human): B4GALNT2 (Q8NHY0; physiological direction left-to-right; experimental; PMID:12678917, PMID:35409292)
- Mus musculus (Mouse): B4galnt2 (Q09199; physiological direction left-to-right; experimental; PMID:7515051)

Literature: PMID:12678917, PMID:3142362, PMID:2425965

Enzyme classification: EC 2.4.1.165, N-acetylneuraminylgalactosylglucosyl-glucoside beta-1,4-N-acetylgalactosaminyltransferase
Gene Ontology function: GO:0047233 N-acetylneuraminylgalactosylglucosylceramide beta-1,4-N-acetylgalactosaminyltransferase activity
Rhea entry RHEA:81947.
